MNXR159041: Beta-ketoacyl CoA thiolase (16:1 3-oxo-(9Z))

Reaction: 3-oxo-(9Z)-hexadecenoyl-CoA (MNXM1091887) + CoA (MNXM727276) = (7Z)-tetradecenoyl-CoA (MNXM1094265) + acetyl-CoA (MNXM1104266)
Not balanced or not checked.

The same reaction in each source database:
- BiGG KAT161_3OXO9Z_m (Beta-ketoacyl CoA thiolase (16:1 3-oxo-(9Z))): Acetyl-CoA + (7Z)-tetradecenoyl-CoA = Coenzyme A + 3-oxo-(9Z)-hexadecenoyl-CoA
